Coupled fibromodulin and SOX2 signaling as a critical regulator of metastatic outgrowth in melanoma
Coupled fibromodulin and SOX2 signaling as a critical regulator of metastatic outgrowth in melanoma. Victor O. Oria, et al. Cell Mol Life Sci. 2022;79(7):377. PMC9226089, F10

Graphical abstract of FMOD mediated brain metastasis in melanoma. High FMOD expression in the tumor microenvironment remodels the extracellular matrix activating the integrin/FAK pathway, which promotes YAP/TAZ nuclear translocation and subsequent initiation of metastatic outgrowth
